Organism: Homo sapiens
Source: miRTarBase
Content: experimentally tested microRNA to target interactions; genes are those of the organism named

Repressed targets with strong evidence (1):
- PTEN (phosphatase and tensin homolog): Luciferase reporter assay, Western blotting, qRT-PCR; PMID 31417285

Weak evidence from CLASH, PMID 23622248 (1):
- CSPG5 (chondroitin sulfate proteoglycan 5)

Weak evidence from HITS-CLIP, PMID 19536157 (2):
HEY2, CDH7

Weak evidence from HITS-CLIP, PMID 23313552 (2):
REPIN1, MRPL10

Weak evidence from HITS-CLIP, PMID 23824327 (4):
CD86 GRN NRXN1 WDR26

Weak evidence from HITS-CLIP, PMID 27418678 (1):
- ST18 (ST18 C2H2C-type zinc finger transcription factor)

Weak evidence from PAR-CLIP, PMID 20371350 (4):
- H3-3B (H3.3 histone B)
- LRRC1 (leucine rich repeat containing 1)
- PTAR1 (protein prenyltransferase alpha subunit repeat containing 1)
- ZNF83 (zinc finger protein 83)

Weak evidence from PAR-CLIP, PMID 21572407 (3):
- PVR (PVR cell adhesion molecule)
- PHAF1 (phagophore assembly factor 1)
- CA8 (carbonic anhydrase 8 (inactive))

Weak evidence from PAR-CLIP, PMID 22012620 (3):
- ZNF333 (zinc finger protein 333)
- TXLNG (taxilin gamma)
- TNFSF14 (TNF superfamily member 14)

Weak evidence from PAR-CLIP, PMID 22100165 (1):
GAGE1

Weak evidence from PAR-CLIP, PMID 23446348 (4):
- DYNLL2 (dynein light chain LC8-type 2)
- TSC22D3 (TSC22 domain family member 3)
- ZNF772 (zinc finger protein 772)
- PCBP2 (poly(rC) binding protein 2)

Weak evidence from PAR-CLIP, PMID 23592263 (15):
MNT, ZBTB35, FSTL4, WNT7B, MAPK13, CCNF, EFNB1, MSN, PLXND1, KLHDC3, KMT5A, STOML3, PACSIN2, VPS28, TPM4

Weak evidence from PAR-CLIP, PMID 26701625 (5):
- EIF4H (eukaryotic translation initiation factor 4H)
- FOXP4 (forkhead box P4)
- HDGF (heparin binding growth factor)
- PXN (paxillin)
- RAB10 (RAB10, member RAS oncogene family)

Weak evidence from PAR-CLIP, PMID 27292025 (2):
- NACC1 (nucleus accumbens associated 1)
- NXPH3 (neurexophilin 3)

microRNA: hsa-miR-3691-5p
